Protein: ogm1
Species: Schizosaccharomyces pombe
Database: Gene Ontology annotations (PomBase)
Regulator gene: SPAC22A12.07c, ER membrane protein O-mannosyltransferase Ogm1

Targets (1):
- wsc1 (SPBC30B4.01c), transmembrane receptor Wsc1: target of dolichyl-phosphate-mannose-protein mannosyltransferase activity, mutant phenotype, PMID 15948957
